methylerythritol phosphate pathway I (MetaCyc pathway)

15 reactions in ModelSEED biochemistry, ordered through shared intermediates.

1. CTP + H+ + 2-C-methyl-D-erythritol4-phosphate <=> PPi + 4--cytidine5-diphospho-2-C-methyl-D-erythritol
  CTP: 2-C-Methyl-D-erythritol 4-phosphate cytidylyltransferase, rxn03907; EC 2.7.7.60; dG'0 -3.0 +/- 0.5 kcal/mol (eQuilibrator)
2. ATP + 4--cytidine5-diphospho-2-C-methyl-D-erythritol <=> ADP + H+ + 2-phospho-4--cytidine5-diphospho-2-C-methyl-D-erythritol
  ATP:4-(Cytidine 5'-diphospho)-2-C-methyl-D-erythritol 2-phosphotransferase, rxn03908; EC 2.7.1.148
3. Pyruvate + H+ + Glyceraldehyde3-phosphate <=> CO2 + 1-deoxy-D-xylulose5-phosphate
  1-Deoxy-D-xylulose-5-phosphate pyruvate-lyase (carboxylating), rxn03909; EC 2.2.1.7; dG'0 -8.1 +/- 1.3 kcal/mol (Group contribution)
4. NADP + 2-C-methyl-D-erythritol4-phosphate <=> NADPH + H+ + 1-deoxy-D-xylulose5-phosphate
  1-Deoxy-D-xylulose-5-phosphate isomeroreductase, rxn03958; EC 1.1.1.267; dG'0 7.2 +/- 0.4 kcal/mol (eQuilibrator)
5. Isopentenyldiphosphate <=> DMAPP
  Isopentenyl-diphosphate delta3-delta2-isomerase, rxn00830; EC 5.3.3.2; dG'0 -1.2 +/- 0.0 kcal/mol (openTECR)
6. H2O + DMAPP + NAD-P-OR-NOP <=> H+ + 1-Hydroxy-2-methyl-2-butenyl 4-diphosphate + NADH-P-OR-NOP
  (E)-4-hydroxy-3-methylbut-2-en-1-yl diphosphate reductase, rxn26478; EC 1.17.1.2
7. NADPH + H+ + 1-Hydroxy-2-methyl-2-butenyl 4-diphosphate => H2O + NADP + Isopentenyldiphosphate
  isopentenyl-diphosphate:NAD(P)+ oxidoreductase, rxn04113; EC 1.17.1.2
8. H2O + Isopentenyldiphosphate + NAD-P-OR-NOP <=> H+ + 1-Hydroxy-2-methyl-2-butenyl 4-diphosphate + NADH-P-OR-NOP
  (E)-4-hydroxy-3-methylbut-2-en-1-yl diphosphate reductase, rxn19954; EC 1.17.1.2
9. NADPH + H+ + 1-Hydroxy-2-methyl-2-butenyl 4-diphosphate => H2O + NADP + DMAPP
  dimethyallyl diphosphate:NADP+ oxidoreductase, rxn04996; EC 1.17.1.2
10. H2O + DMAPP + 2 Oxidized-ferredoxins <=> 2 H+ + 1-Hydroxy-2-methyl-2-butenyl 4-diphosphate + 2 Reduced-ferredoxins
  unnamed reaction, rxn46587
11. NADH + H+ + 1-Hydroxy-2-methyl-2-butenyl 4-diphosphate => H2O + NAD + DMAPP
  R08210, rxn08352; EC 1.17.1.2
12. CMP + 2-C-methyl-D-erythritol2-4-cyclodiphosphate => 2-phospho-4--cytidine5-diphospho-2-C-methyl-D-erythritol
  2-Phospho-4-(cytidine 5'-diphospho)-2-C-methyl-D-erythritol CMP-lyase (cyclizing), rxn03910; EC 4.6.1.12
13. NADH + H+ + 1-Hydroxy-2-methyl-2-butenyl 4-diphosphate => H2O + NAD + Isopentenyldiphosphate
  isopentenyl-diphosphate:NAD+ oxidoreductase, rxn08756; EC 1.17.1.2
14. H2O + Isopentenyldiphosphate + 2 Oxidized-ferredoxins <=> 2 H+ + 1-Hydroxy-2-methyl-2-butenyl 4-diphosphate + 2 Reduced-ferredoxins
  unnamed reaction, rxn41546; EC 1.17.7.4
15. H2O + 1-Hydroxy-2-methyl-2-butenyl 4-diphosphate + Oxidized-flavodoxins <=> H+ + 2-C-methyl-D-erythritol2-4-cyclodiphosphate + Reduced-flavodoxins
  unnamed reaction, rxn43581; EC 1.17.7.3

Classes: Methylerythritol Phosphate Pathways; Geranylgeranyl Diphosphate Biosynthesis; Isopentenyl Diphosphate Biosynthesis; Hemiterpene Biosynthesis; Polyprenyl Biosynthesis; Ergosterol Biosynthesis; Diterpenoid Biosynthesis; Sterol Biosynthesis; Cofactor, Prosthetic Group, Electron Carrier, and Vitamin Biosynthesis; Terpenoid Biosynthesis; Fatty Acid and Lipid Biosynthesis; Secondary Metabolite Biosynthesis

Contained in: isoprene biosynthesis I; superpathway of geranylgeranyl diphosphate biosynthesis II (via MEP); taxadiene biosynthesis (engineered); superpathway of ergosterol biosynthesis II